MNXR143481: nitrite:(acceptor) oxidoreductase

Reaction: nitrite + a ubiquinone + H2O = nitric acid + Ubiquinol
Not balanced or not checked.
EC numbers: 1.7.99.-

The same reaction in each source database:
- KEGG R02165 (nitrite:(acceptor) oxidoreductase): Ubiquinol + Nitrate <=> Ubiquinone + Nitrite + H2O
